Pathway: iron-sulfur cluster biosynthesis
Organism: Dickeya dadantii (strain 3937) (Erwinia chrysanthemi (strain 3937))

Class: Cofactor biosynthesis

Member: Cysteine desulfuration protein SufE, gene sufE (Dda3937_03664), UniProt Q9EXP1
  Location: Cytoplasm
  Function: Participates in cysteine desulfuration mediated by SufS. Cysteine desulfuration mobilizes sulfur from L-cysteine to yield L-alanine and constitutes an essential step in sulfur metabolism for biosynthesis of a variety of sulfur-containing biomolecules. Functions as a sulfur acceptor for SufS, by mediating the direct transfer of the sulfur atom from the S-sulfanylcysteine of SufS, an intermediate product of cysteine desulfuration process (By similarity).
Member: Cysteine desulfurase, gene sufS (Dda3937_03665), UniProt Q9EXP2, EC 2.8.1.7, 4.4.1.16
  (sulfur carrier)-H + L-cysteine = (sulfur carrier)-SH + L-alanine [RHEA:43892]
  L-selenocysteine + AH2 = hydrogenselenide + L-alanine + A + H(+) [RHEA:11632]
  Cofactors: pyridoxal 5'-phosphate
  Location: Cytoplasm
  Function: Cysteine desulfurases mobilize the sulfur from L-cysteine to yield L-alanine, an essential step in sulfur metabolism for biosynthesis of a variety of sulfur-containing biomolecules. Component of the suf operon, which is activated and required under specific conditions such as oxidative stress and iron limitation. Acts as a potent selenocysteine lyase in vitro, that mobilizes selenium from L-selenocysteine. Selenocysteine lyase activity is however unsure in vivo.
